MAL31 (SGD:S000000502)
Organism: Saccharomyces cerevisiae S288C
Type: Gene Ontology causal activity model

Annotated activities:
- MAL31 has alpha-glucoside:proton symporter activity [PMID 18179544]
- MAL31 acts in alpha-glucoside transport [PMID 18179544]
Other statements:
- MAL31 (located in cell periphery) [PMID 26928762]